ALOX12B
Organism: Homo sapiens
Identifier: O75342
Protein name: Arachidonate 12-lipoxygenase, 12R-type

Regulation collected from pathway and interaction resources:
Signalling regulators without a cited paper, each activates ALOX12B: IL12B, IL12RB1, IL23A, IL23R, JAK2, TYK2 [Wang]

Intercellular roles and location: intracellular, receptor